MiR-708 expression gradient is reduced during the transformation from normal prostate epithelial cells through adenocarcinoma cells to NEPC
Targeting Wnt/EZH2/microRNA-708 signaling pathway inhibits neuroendocrine differentiation in prostate cancer. Jingxuan Shan, et al. Cell Death Discov. 2019;5:139. PMC6768854, F7

a miR-708 expression gradient is reduced during the transformation from normal prostate epithelial cells through adenocarcinoma cells to NEPC. b Schematic diagram depicting miR-708 and its associated upstream and downstream signaling in PAC cells and NEPC cells

Text mining of the figure suggests these Homo sapiens genes: MIR708, CTNNB1, TCF4, CDK1, EZH2, SESN3, FOXO1
Text mining of the figure suggests these Mus musculus genes: Mir708, Ctnnb1, Tcf4, Cdk1, Ezh2, Sesn3, Foxo1
